Ortholog: trans-sialidase
KEGG ortholog K23591
Symbol: TS
EC: 3.2.1.-

## Pathways
  Chagas disease (map05142)

## Cross-references
  CAZy: GH33

## References
  Uemura H et al. Only some members of a gene family in Trypanosoma cruzi encode proteins that express both trans-sialidase and neuraminidase activities. EMBO J 11:3837-44 (1992) PMID:1396577
